DGKE (diacylglycerol kinase, epsilon 64kDa)
Signalling relations curated in SPIKE. Organism: Homo sapiens.

Interacts with: NUF2 (Y2H) [PMID 17145710, 17353931]; PAICS (Y2H) [PMID 17145710, 17353931]; NUDC (Y2H) [PMID 17145710, 17353931]; PDHA1 (Y2H) [PMID 17145710, 17353931]; SET (IP) [PMID 17353931]; SAT1 (Y2H) [PMID 16169070]